Alox15b, arachidonate 15-lipoxygenase, type B (Rattus norvegicus)

Lipid-related gene in the LIPID MAPS Proteome Database (LMP012989). Gene ID 266604. UniProt Q8K4F2.

Map Location: 10q24
EC Number: 1.13.11.33
Summary: human homolog is an epidermis-type lipoxygenase and member of the multigene family of mammalian lipoxygenases [RGD, Feb 2006]
Catalytic Activity: Arachidonate + O(2) = (5Z,8Z,11Z,13E)-(15S)- 15-hydroperoxyicosa-5,8,11,13-tetraenoate
Catalytic Activity: Linoleate + O(2) = (9Z,11E)-13- hydroxyoctadeca-9,11-dienoate
Cofactor: Name=Fe cation; Xref=ChEBI:CHEBI:24875; Evidence= ; Note=Binds 1 Fe cation per subunit. {ECO:0000255 PROSITE- ProRule:PRU00726};
Function: Non-heme iron-containing dioxygenase that catalyzes the stereo-specific peroxidation of free and esterified polyunsaturated fatty acids generating a spectrum of bioactive lipid mediators. Converts arachidonic acid to 15S- hydroperoxyeicosatetraenoic acid/(15S)-HPETE. Also acts on linoleic acid to produce 13-hydroxyoctadecadienoic acid/13-HPODE. Has no detectable 8S-lipoxygenase activity but reacts with (8S)- HPETE to produce (8S,15S)-diHPETE. May regulate progression through the cell cycle and cell proliferation. May also regulate cytokine secretion by macrophages and therefore play a role in the immune response. May also regulate macrophage differentiation into proatherogenic foam cells
Pathway: Lipid metabolism; hydroperoxy eicosatetraenoic acid biosynthesis.
Similarity: Belongs to the lipoxygenase family
Similarity: Contains 1 lipoxygenase domain. {ECO:0000255 PROSITE- ProRule:PRU00726}.
Similarity: Contains 1 PLAT domain. {ECO:0000255 PROSITE- ProRule:PRU00152}.
Subcellular Location: Cytoplasm, cytosol . Cell membrane {ECO:0000250}. Cytoplasm, cytoskeleton . Nucleus {ECO:0000250}. Membrane ; Peripheral membrane protein . Note=Predominantly cytosolic; becomes enriched at membranes upon calcium binding
KEGG pathways: Arachidonic acid metabolism; Metabolic pathways; Serotonergic synapse
GO function: arachidonate 15-lipoxygenase activity (IDA); calcium ion binding (ISS); iron ion binding (ISS); lipid binding (IEA)
GO process: arachidonic acid metabolic process (IDA); hepoxilin biosynthetic process (IDA); lipoxygenase pathway (IDA)
GO component: cytoskeleton (IEA); cytosol (ISS); extrinsic component of membrane (ISS); intracellular (ISS); nucleus (IEA); plasma membrane (IEA)
Domains: Lipase/lipooxygenase, PLAT/LH2; Lipoxygenase; Lipoxygenase, C-terminal; Lipoxygenase, conserved site; Lipoxygenase, iron binding site; Lipoxygenase, mammalian; PLAT/LH2 domain